RHEA:77167: hercynyl-SeGlcNAc selenoxide + AH2 = 2-acetamidoglucal + selenoneine + A + H2O

Participants:
- hercynyl-SeGlcNAc selenoxide: CHEBI:195548; formula C17H28N4O8Se, charge 0; SMILES CC(=O)N[C@@H]1[C@@H](O)[C@H](O)[C@@H](CO)O[C@H]1[Se](=O)c1nc(C[C@@H](C(=O)[O-])[N+](C)(C)C)c[nH]1
- AH2 [hydrogen donor]: CHEBI:17499; formula H2R, charge 0; SMILES [H]*[H]
- 2-acetamidoglucal: CHEBI:73979; formula C8H13NO5, charge 0; SMILES CC(=O)NC1=CO[C@H](CO)[C@@H](O)[C@@H]1O
- selenoneine: CHEBI:79071; formula C9H15N3O2Se, charge 0; SMILES C[N+](C)(C)[C@@H](Cc1c[nH]c(=[Se])[nH]1)C(=O)[O-]
- A [hydrogen acceptor]: CHEBI:13193; formula R, charge 0; SMILES *
- H2O [water]: CHEBI:15377; formula H2O, charge 0; SMILES O
Reaction SMILES (left to right): CC(=O)N[C@@H]1[C@@H](O)[C@H](O)[C@@H](CO)O[C@H]1[Se](=O)C1=NC(C[C@@H](C(=O)[O-])[N+](C)(C)C)=CN1.[H]*[H]>>CC(=O)NC1=CO[C@H](CO)[C@@H](O)[C@@H]1O.C[N+](C)(C)[C@@H](CC1=CNC(=[Se])N1)C(=O)[O-].*.[H]O[H]
Status: approved, chemically balanced.
Comment: This reaction can occur spontaneously. According to PMID:36071162: "Spontaneous selenoxide eliminations are well documented, and this intermediate could undergo, aside from reduction by DTT, rapid internal elimination to form the selenenic acid (Fig. 4e), which would convert to selenoneine through either reduction or disproportionation".

Literature: PMID:36071162
